A lipid-related gene of Arabidopsis thaliana (LIPID MAPS Proteome Database).

GO function: palmitoyl-(protein) hydrolase activity (IEA)
GO process: cellular protein modification process (IEA)
Domains: Alpha/Beta hydrolase fold; Palmitoyl protein thioesterase

Name of this entry: AT5G47350, alpha/beta-Hydrolases superfamily protein (Arabidopsis thaliana).